Hydrogen sulfide biosynthesis in Mycobacterium bovis (strain ATCC BAA-935 / AF2122/97)

Class: Sulfur metabolism

Sub-pathway: sulfite from sulfate
Member: Adenosine 5'-phosphosulfate reductase, gene cysH (BQ2027_MB2413), UniProt P65669, EC 1.8.4.10
  [thioredoxin]-disulfide + sulfite + AMP + 2 H(+) = adenosine 5'-phosphosulfate + [thioredoxin]-dithiol [RHEA:21976]
  Cofactors: [4Fe-4S] cluster
  Location: Cytoplasm
  Function: Catalyzes the formation of sulfite from adenosine 5'-phosphosulfate (APS) using thioredoxin as an electron donor.
  Evidence for the pathway: by sequence model
Step 1 of 3: Sulfate adenylyltransferase subunit 2, gene cysD (BQ2027_MB1316), UniProt P65671, EC 2.7.7.4
  sulfate + ATP + H(+) = adenosine 5'-phosphosulfate + diphosphate [RHEA:18133]
  Function: With CysN forms the ATP sulfurylase (ATPS) that catalyzes the adenylation of sulfate producing adenosine 5'-phosphosulfate (APS) and diphosphate, the first enzymatic step in sulfur assimilation pathway. APS synthesis involves the formation of a high-energy phosphoric-sulfuric acid anhydride bond driven by GTP hydrolysis by CysN coupled to ATP hydrolysis by CysD.
  Evidence for the pathway: by sequence model
